Pathway figure: Genome Mining Discovery of a New Benzazepine Alkaloid Pseudofisnin A from the Marine Fungus Neosartorya pseudofischeri F27-1
Paper: Genome Mining Discovery of a New Benzazepine Alkaloid Pseudofisnin A from the Marine Fungus Neosartorya pseudofischeri F27-1. Xiao-Xin Xue, et al. Antibiotics (Basel). 2022 Oct;11(10):1444. PMC9598734, F4

Caption: The proposed biosynthetic pathway of pseudofisnins.
